KDP operon transcriptional regulatory protein KdpE (kdpE, b0694, UniProt P21866)

Organism: Escherichia coli K-12 MG1655
General function: transcription from bacterial-type RNA polymerase promoter
Specific function: Member of the two-component regulatory system KdpD/KdpE involved in the regulation of the kdp operon.

Gene Ontology:
Function: bacterial-type RNA polymerase core promoter proximal region sequence-specific DNA binding; bacterial-type RNA polymerase core promoter proximal region sequence-specific DNA binding transcription factor activity; cytoplasm; phosphorelay signal transduction system; regulation of transcription, DNA-templated; transcription from bacterial-type RNA polymerase promoter